# Adenylyl-[L-glutamate:ammonia ligase (ADP-forming)]
KEGG compound C01299
Also called: [L-Glutamate:ammonia ligase (ADP-forming)] inactive form; [L-Glutamate:ammonia ligase (ADP-forming)]-O4-(5'-adenylyl)-L-tyrosine; [Glutamine synthetase]-O4-(5'-adenylyl)-L-tyrosine

Properties
  Formula: C20H22N7O9PR2

Reactions
  ATP + [L-Glutamate:ammonia ligase (ADP-forming)] <=> Diphosphate + Adenylyl-[L-glutamate:ammonia ligase (ADP-forming)] (R03473, EC 2.7.7.42)
  Adenylyl-[L-glutamate:ammonia ligase (ADP-forming)] + Orthophosphate <=> ADP + [L-Glutamate:ammonia ligase (ADP-forming)] (R03474, EC 2.7.7.89)

Comment
  Generic compound in reaction hierarchy
  L-Glutamate:ammonia ligase (ec 6.3.1.2) is inactivated by adenylation.
  See

Cross-references
  PubChem: 4517
